Reaction catalysed:
- Preferential cleavage: -Tyr-|-Xaa-

Swiss-Prot proteins (3 in 3 organisms):
- Homo sapiens (Human): KLK3 (P07288)
- Macaca fascicularis (Crab-eating macaque) (Cynomolgus monkey): KLK3 (Q6DT45)
- Macaca mulatta (Rhesus macaque): KLK3 (P33619)

This is EC 3.4.21.77, semenogelase.
Other names: gamma-seminoprotein; P-30 antigen; prostate-specific antigen; seminin
Class: Hydrolases (EC 3.-.-.-) > Acting on peptide bonds (peptidases) (EC 3.4.-.-) > Serine endopeptidases (EC 3.4.21.-)
Comments:
- Slowly inhibited by alpha-1-antichymotrypsin.
- Belongs to peptidase family S1.
